Hyodeoxycholate (cpd11197) in ModelSEED biochemistry

formula C24H39O4, charge -1, mass 391.0; SMILES C[C@H](CCC(=O)[O-])[C@H]1CC[C@H]2[C@@H]3C[C@H](O)[C@@H]4C[C@H](O)CC[C@]4(C)[C@H]3CC[C@]12C; InChIKey DGABKXLVXPYZII-SIBKNCMHSA-M

Synonyms: (3alpha,5beta,6alpha)-3,6-dihydroxycholan-24-oate; 3alpha,6alpha-Dihydroxy-5beta-cholanic acid; 3alpha,6alpha-dihydroxy-5beta-cholan-24-oate; 6alpha-Hydroxylithocholate; Hyodesoxycholic acid; Iodeoxycholic acid; hyodeoxycholic acid

KEGG C15517; MetaCyc CPD-7284; ChEBI 58875

Formed in:
- NADPH + O2 + H+ + Lithocholate => H2O + NADP + Hyodeoxycholate (rxn04985, EC 1.14.13.97)
- O2 + Lithocholate + Reduced flavin <=> H2O + H+ + Hyodeoxycholate + Flavin (rxn40945, EC 1.14.14.57)
- O2 + Lithocholate + reduced [NADPH--hemoprotein reductase] <=> H2O + H+ + Hyodeoxycholate + oxidized [NADPH--hemoprotein reductase] (rxn49559)
Consumed in:
- UDPglucuronate + Hyodeoxycholate <=> UDP + hyodeoxycholoyl-24-O-(beta-D-glucuronate) (rxn53389)
- UDPglucuronate + Hyodeoxycholate <=> UDP + H+ + 6alpha-Glucuronosylhyodeoxycholate (rxn53391)